Reaction: palmitate:holo-[(hydroxy)phthioceranic acid synthase] ligase
KEGG reaction R12396

Equation
ATP + Hexadecanoic acid <=> Diphosphate + (Palmitoyl)adenylate

Compounds
ATP (C00002, C10H16N5O13P3)
Diphosphate (C00013, H4P2O7)
Hexadecanoic acid (C00249, C16H32O2)
(Palmitoyl)adenylate (C22135, C26H44N5O8P)

Enzymes
long-chain fatty acid adenylase/transferase FadD23 (EC 6.2.1.57)

Comment
the first step of two-step reaction (see R12398, R12396+R12397)

Cross-references
RHEA: 43711
